MNXR164934: reaction in the MetaNetX namespace

Reaction: NADP(+) + soladulcidine = NADPH + solasod-3-one
Mass and charge balanced.

The same reaction in each source database:
- MetaCyc RXN-20588: soladulcidine + NADP+ <= solasod-3-one + NADPH + H+
